AMP biosynthesis via salvage pathway in Prochlorococcus marinus (strain MIT 9313)

Class: Purine metabolism

Sub-pathway: AMP from ADP
Step 1 of 1: Adenylate kinase, gene adk (PMT_1751), UniProt Q7V526, EC 2.7.4.3
  AMP + ATP = 2 ADP [RHEA:12973]
  Location: Cytoplasm
  Function: Catalyzes the reversible transfer of the terminal phosphate group between ATP and AMP. Plays an important role in cellular energy homeostasis and in adenine nucleotide metabolism.
  Evidence for the pathway: by sequence model

Sub-pathway: AMP from adenine
Step 1 of 1: Adenine phosphoribosyltransferase, gene apt (PMT_0810), UniProt Q7V7D8, EC 2.4.2.7
  AMP + diphosphate = 5-phospho-alpha-D-ribose 1-diphosphate + adenine [RHEA:16609]
  Location: Cytoplasm
  Function: Catalyzes a salvage reaction resulting in the formation of AMP, that is energically less costly than de novo synthesis.
  Evidence for the pathway: by sequence model
